Reaction: H2O + 4-Methylumbelliferyl palmitate <-> Palmitate + 4-Methylumbelliferone (SABIO-RK)

Actinidia eriantha: carboxylesterase (EC 3.1.1.1), CXE1 (Q0ZPV7). Source: High-resolution crystal structure of plant carboxylesterase AeCXE1, from Actinidia eriantha, and its complex with a high-affinity inhibitor paraoxon (PMID 17256879).
  - H2O + 4-Methylumbelliferyl palmitate => 4-Methylumbelliferone + Palmitate; recombinant; pH 8, 25 °C; kcat 0.0018 ± 0.0001 s^-1, Km(4-Methylumbelliferyl palmitate) 2.4e-08 ± 5e-09 M, kcat/Km(4-Methylumbelliferyl palmitate) 7.32e+04 ± 1.3e+04 M^-1 s^-1